hsa-miR-4789-3p
Homo sapiens, miRTarBase

Content: experimentally tested microRNA to target interactions; genes are those of the organism named

Weak evidence from HITS-CLIP, PMID 19536157 (3):
PPARGC1A, UBN2, ZNF343

Weak evidence from HITS-CLIP, PMID 21572407 (19):
ADAMTS9, B4GALT6, C18orf32, CHAF1B, CNTNAP5, FAM47E-STBD1, MVB12B, NBPF10, PAPPA, RSBN1L, SIK3, SNRK, STAM, SVIP, UNK, WDR17, WDTC1, ZBED3, ZNF264

Weak evidence from HITS-CLIP, PMID 23313552 (5):
CEP135 ITGBL1 STX16 SOS1 TGFBR1

Weak evidence from HITS-CLIP, PMID 23824327 (113):
ACOT2, ADCYAP1R1, ADO, AGAP1, AKAIN1, AP5M1, AQP3, ARNT, ATG10, ATP2A2, ATXN3, ATXN7L3B, B4GALT5, BEX4, BMP10, C1orf216, C1orf50, CA8, CASD1, CCDC149, CHEK1, CLEC4D, CLSTN3, COL9A1, CRIM1,
CTTNBP2NL, DDB1, DENND2C, FASTKD4, FHOD1, FOXL1, FSIP2, GASK1A, GCK, GDNF, GEMIN6, GLI2, HLF, ICAM1, IGF2BP1, IKBKG, IL21R, JPH2, KCNA4, KLF7, KRTAP4-9, LANCL3, LARP4B, LILRB1, LRP8,
LSM14A, MAPKAPK2, MAPKAPK5, MED24, MISO1, MMADHC, MMS22L, MOSMO, MRRF, NACC1, NCOA3, NMRK1, NNT, NPTXR, PARD3B, PCDH7, PHKA1, PLA2G7, PLCE1, PLRG1, PLXDC2, PLXNA4, PRRG3, PTDSS1, PTP4A2,
RAB3GAP1, RAP2B, RSF1, RTF1, RUNX1, SEL1L3, SEMA4C, SGIP1, SGPL1, SH3TC2, SLC22A4, SLC23A3, SLC30A4, SLC44A1, SLC5A7, SLC7A11, SLCO1B3, SLITRK4, SOD2, SPOCK2, STARD7, STAT5B, STK36, SYTL4, TANK,
TIGIT, TMOD2, TSPAN1, TUBD1, UBE2H, USF3, WDR3, ZDHHC24, ZFP1, ZNF280B, ZNF415, ZNF610, ZNF730

Weak evidence from HITS-CLIP, PMID 24906430 (15):
- FGF9 (fibroblast growth factor 9)
- MCTS1 (MCTS1 re-initiation and release factor)
- FIG4 (FIG4 phosphoinositide 5-phosphatase)
- KIF5C (kinesin family member 5C)
- FLT1 (fms related receptor tyrosine kinase 1)
- NOTCH2NLA (notch 2 N-terminal like A)
- REEP3 (receptor accessory protein 3)
- PCK1 (phosphoenolpyruvate carboxykinase 1)
- MED28 (mediator complex subunit 28)
- UGT8 (UDP glycosyltransferase 8)
- RNF152 (ring finger protein 152)
- SYT2 (synaptotagmin 2)
- MATN1 (matrilin 1)
- NFAT5 (nuclear factor of activated T cells 5)
- TNIP3 (TNFAIP3 interacting protein 3)

Weak evidence from HITS-CLIP, PMID 27418678 (3):
KCNJ12, FOXL2NB, RORA

Weak evidence from HITS-CLIP, PMID 28735896 (1):
BTBD9

Weak evidence from PAR-CLIP, HITS-CLIP, PMID 21572407 (19):
ACSL4, ASH1L, BLOC1S4, CLEC12A, CSRNP3, EGR3, HHIP, KYNU, LILRB2, PELP1, PIAS1, PLCXD1, RHCG, TAOK1, TIMM10, ZC3H6, ZMYM2, ZNF551, ZNF562

Weak evidence from PAR-CLIP, PMID 20371350 (16):
EIF1AX HNRNPA1L2 XIAP C5orf24 PURA ZNF749 WDR45B CPEB2 LYN PTMA HNRNPA0 PHAX C9orf78 CPSF6 HNRNPA1 ZNF350

Weak evidence from PAR-CLIP, PMID 21572407 (25):
HSBP1, OPN5, MGAT4C, GPRASP3, VKORC1L1, SART3, GTF2H1, NLRP8, SYNCRIP, TMEM106C, SNCB, TRAF5, DNTTIP2, IRS1, DGKH, RGMB, SLC6A6, YY1, BAG4, RASSF6, HDGFL3, ARF6, TRIM59, CCND1, PALS2

Weak evidence from PAR-CLIP, PMID 22012620 (10):
- AFF4 (ALF transcription elongation factor 4)
- ART4 (ADP-ribosyltransferase 4 (inactive) (Dombrock blood group))
- BMP2K (BMP2 inducible kinase)
- CYTIP (cytohesin 1 interacting protein)
- FGF2 (fibroblast growth factor 2)
- NSFL1C (NSFL1 cofactor)
- PPIL3 (peptidylprolyl isomerase like 3)
- SLC2A9 (solute carrier family 2 member 9)
- TRPC5 (transient receptor potential cation channel subfamily C member 5)
- ZNF827 (zinc finger protein 827)

Weak evidence from PAR-CLIP, PMID 22291592 (2):
- SLC25A12 (solute carrier family 25 member 12)
- NCBP3 (nuclear cap binding subunit 3)

Weak evidence from PAR-CLIP, PMID 23446348 (48):
NR2C2 PURG COL8A1 STARD8 COPS8 CCT4 TUBA1B MON1B CREB1 ANKRD44 LONRF3 PLAG1 PCLAF RBM20 TECRL CALHM5 PDCD10 ENTHD1 KCNK1 KLHL23 VENTX PIK3CG NDST1 USP8 CERCAM
UCHL3 KPNA4 AMMECR1 WDR72 HOXC11 BRMS1L PIP4P1 SLC35E3 LRRC63 BACH1 CHRM3 PIK3R1 CDKL1 PLEKHA3 BRIX1 VAMP4 ZNF850 INTU RTL6 SCIN AJAP1 NDRG4 CD180

Weak evidence from PAR-CLIP, PMID 23592263 (12):
PPP1CC, G3BP1, MORF4L2, MFF, H3-3B, MEF2D, IGF1R, PTP4A1, TNPO1, PSMA7, SF3B3, VANGL1

Weak evidence from PAR-CLIP, PMID 23708386 (1):
- RPAP2 (RNA polymerase II associated protein 2)

Weak evidence from PAR-CLIP, PMID 26701625 (1):
YRDC
